Organism: Helicobacter pylori (strain ATCC 700392 / 26695) (Campylobacter pylori)

Sub-pathway: 7,8-dihydroneopterin triphosphate from GTP
Step 1 of 1: NIF3-like metal-binding protein, gene HP_0959, UniProt O25613, EC 3.5.4.16
  GTP + H2O = 7,8-dihydroneopterin 3'-triphosphate + formate + H(+) [RHEA:17473] PMID:23825549
Step 1 of 1: GTP cyclohydrolase 1, gene folE (HP_0928), UniProt P56462, EC 3.5.4.16
  GTP + H2O = 7,8-dihydroneopterin 3'-triphosphate + formate + H(+) [RHEA:17473]

Pathway: 7,8-dihydroneopterin triphosphate biosynthesis (cofactor biosynthesis) in Helicobacter pylori (strain ATCC 700392 / 26695) (Campylobacter pylori).
